lachrymatory-factor synthase
Rhea reaction RHEA:69340

Enzyme classification: EC 5.3.99.12, lachrymatory-factor synthase
Equation: (E)-prop-1-en-1-SO-peroxol = (Z)-propanethial S-oxide
Participants:
- (E)-prop-1-en-1-SO-peroxol: CHEBI:183057; formula C3H6OS, charge 0; SMILES C/C=C/SO
- (Z)-propanethial S-oxide: CHEBI:183657; formula C3H6OS, charge 0; SMILES CC/C=[S+]\[O-]
Reaction SMILES (left to right): C/C=C/SO>>CC/C=[S+]\[O-]
Status: approved, chemically balanced.
Cross-references: MetaCyc RXN-8911
Specific form of: (E)-alk-1-en-1-SO-peroxol = (Z)-alkanethial oxide (RHEA:69336)

Enzymes curated in Swiss-Prot (1 proteins, 1 organisms):
- Allium cepa (Onion): LFS, Lachrymatory-factor synthase (P59082; experimental; PMID:12384686)

Literature: PMID:12384686, PMID:18583530, PMID:20047275
